Curated chemical-gene interactions, Comparative Toxicogenomics Database
Organism: Homo sapiens

The compound results in increased expression of mRNA:
- ALPK2, AMPD3, ARHGAP23, ARL9, BCL2L14, CCL18, CD86, CNTF, COL22A1, CORIN, CXCL10, DOK5, DSG1, EVI2B, FAM66C, FCRL5, FKBP6, GDPD3, GZMK, HMMR, HOXC6, HPGD, HSPB9, IFI30, IGFBP3, IGSF6, ITIH4, KATNAL1, KLHL11, KLK13, LILRB1, LINGO1, OR10J1, OSBPL10, PPP2R2C, PRKCA, RAB1A, RNF216, SLC6A5, SRP68, STXBP5L, THPO, TTTY2, TUBB2A, UNC13C, ZNF230 (PMID 19074003)

The compound results in decreased expression of mRNA:
- AMMECR1, AZGP1, CCN3, CDC42EP1, CHEK2, CHODL, CHP2, CYP17A1, DNASE1L3, FBXL20, FUT1, GDF10, GREB1, HERC4, HNRNPA3, HPCAL4, IGSF1, INHA, INSL3, KLHL4, MALAT1, MRO, OLFML3, PAPPA, PTGES, RNASEH1, RTN4, SLC16A9, SRGN, TFDP2, TMEM35A, TRA2A, XIAP (PMID 19074003)

Interactions in context:
- [the compound co-treated with Levonorgestrel] results in decreased expression of ABHD5 mRNA (PMID 19074003)
- [the compound co-treated with Levonorgestrel] results in decreased expression of ACE2 mRNA (PMID 19074003)
- [the compound co-treated with Levonorgestrel] results in increased expression of ADGRF5 mRNA (PMID 19074003)
- [the compound co-treated with Levonorgestrel] results in increased expression of AFG1L mRNA (PMID 19074003)
- [the compound co-treated with Levonorgestrel] results in decreased expression of AGAP4 mRNA (PMID 19074003)
- [the compound co-treated with Levonorgestrel] results in increased expression of AHCTF1 mRNA (PMID 19074003)
- [the compound co-treated with Levonorgestrel] results in decreased expression of ALMS1 mRNA (PMID 19074003)
- [the compound co-treated with Levonorgestrel] results in increased expression of ALPK2 mRNA (PMID 19074003)
- [the compound co-treated with Levonorgestrel] results in decreased expression of AMMECR1 mRNA (PMID 19074003)
- [the compound co-treated with Levonorgestrel] results in decreased expression of ANKDD1A mRNA (PMID 19074003)
- [the compound co-treated with Levonorgestrel] results in decreased expression of API5 mRNA (PMID 19074003)
- [the compound co-treated with Levonorgestrel] results in increased expression of ARHGAP23 mRNA (PMID 19074003)
- [the compound co-treated with Levonorgestrel] results in increased expression of ARL9 mRNA (PMID 19074003)
- [the compound co-treated with Levonorgestrel] results in decreased expression of ASAP1 mRNA (PMID 19074003)
- [the compound co-treated with Levonorgestrel] results in decreased expression of AZGP1 mRNA (PMID 19074003)
- [the compound co-treated with Levonorgestrel] results in decreased expression of B4GALT5 mRNA (PMID 19074003)
- [the compound co-treated with Levonorgestrel] results in decreased expression of BBX mRNA (PMID 19074003)
- [the compound co-treated with Levonorgestrel] results in increased expression of BCL2L14 mRNA (PMID 19074003)
- [the compound co-treated with Levonorgestrel] results in decreased expression of BTBD3 mRNA (PMID 19074003)
- [the compound co-treated with Levonorgestrel] results in decreased expression of CCN3 mRNA (PMID 19074003)
- [the compound co-treated with Levonorgestrel] results in increased expression of CD86 mRNA (PMID 19074003)
- [the compound co-treated with Levonorgestrel] results in increased expression of CDC25C mRNA (PMID 19074003)
- [the compound co-treated with Levonorgestrel] results in decreased expression of CDC42BPB mRNA (PMID 19074003)
- [the compound co-treated with Levonorgestrel] results in increased expression of CDKN2D mRNA (PMID 19074003)
- [the compound co-treated with Levonorgestrel] results in decreased expression of CEP170B mRNA (PMID 19074003)
- [the compound co-treated with Levonorgestrel] results in increased expression of CFAP65 mRNA (PMID 19074003)
- [the compound co-treated with Levonorgestrel] results in decreased expression of CHEK2 mRNA (PMID 19074003)
- [the compound co-treated with Levonorgestrel] results in increased expression of CIMAP1A mRNA (PMID 19074003)
- [the compound co-treated with Levonorgestrel] results in decreased expression of COL1A1 mRNA (PMID 19074003)
- [the compound co-treated with Levonorgestrel] results in increased expression of COL22A1 mRNA (PMID 19074003)
- [the compound co-treated with Levonorgestrel] results in decreased expression of CPEB3 mRNA (PMID 19074003)
- [the compound co-treated with Levonorgestrel] results in increased expression of CPXCR1 mRNA (PMID 19074003)
- [the compound co-treated with Levonorgestrel] results in decreased expression of CRLF3 mRNA (PMID 19074003)
- [the compound co-treated with Levonorgestrel] results in increased expression of CSMD1 mRNA (PMID 19074003)
- [the compound co-treated with Levonorgestrel] results in decreased expression of CSNK1A1 mRNA (PMID 19074003)
- [the compound co-treated with Levonorgestrel] results in increased expression of CXCL10 mRNA (PMID 19074003)
- [the compound co-treated with Levonorgestrel] results in decreased expression of CYP17A1 mRNA (PMID 19074003)
- [the compound co-treated with Levonorgestrel] results in decreased expression of DAP3 mRNA (PMID 19074003)
- [the compound co-treated with Levonorgestrel] results in increased expression of DCN mRNA (PMID 19074003)
- [the compound co-treated with Levonorgestrel] results in decreased expression of DDHD1 mRNA (PMID 19074003)
- [the compound co-treated with Levonorgestrel] results in increased expression of DLGAP2 mRNA (PMID 19074003)
- [the compound co-treated with Levonorgestrel] results in decreased expression of DNASE1L3 mRNA (PMID 19074003)
- [the compound co-treated with Levonorgestrel] results in decreased expression of DOCK8 mRNA (PMID 19074003)
- [the compound co-treated with Levonorgestrel] results in increased expression of DOK5 mRNA (PMID 19074003)
- [the compound co-treated with Levonorgestrel] results in increased expression of DSG1 mRNA (PMID 19074003)
- [the compound co-treated with Levonorgestrel] results in decreased expression of ELOVL5 mRNA (PMID 19074003)
- [the compound co-treated with Levonorgestrel] results in increased expression of EPRS1 mRNA (PMID 19074003)
- [the compound co-treated with Levonorgestrel] results in decreased expression of ETNK1 mRNA (PMID 19074003)
- [the compound co-treated with Levonorgestrel] results in decreased expression of EVI2B mRNA (PMID 19074003)
- [the compound co-treated with Levonorgestrel] results in decreased expression of FAM106A mRNA (PMID 19074003)
- [the compound co-treated with Levonorgestrel] results in decreased expression of FAM153B mRNA (PMID 19074003)
- [the compound co-treated with Levonorgestrel] results in increased expression of FAM182A mRNA (PMID 19074003)
- [the compound co-treated with Levonorgestrel] results in increased expression of FAM20A mRNA (PMID 19074003)
- [the compound co-treated with Levonorgestrel] results in increased expression of FAR2 mRNA (PMID 19074003)
- [the compound co-treated with Levonorgestrel] results in increased expression of FCRL5 mRNA (PMID 19074003)
- [the compound co-treated with Levonorgestrel] results in increased expression of FERMT2 mRNA (PMID 19074003)
- [the compound co-treated with Levonorgestrel] results in decreased expression of FGF7P6 mRNA (PMID 19074003)
- [the compound co-treated with Levonorgestrel] results in increased expression of FKBP6 mRNA (PMID 19074003)
- [the compound co-treated with Levonorgestrel] results in decreased expression of FMNL3 mRNA (PMID 19074003)
- [the compound co-treated with Levonorgestrel] results in decreased expression of FNBP1 mRNA (PMID 19074003)
- [the compound co-treated with Levonorgestrel] results in decreased expression of GDF10 mRNA (PMID 19074003)
- [the compound co-treated with Levonorgestrel] results in increased expression of GJA9 mRNA (PMID 19074003)
- [the compound co-treated with Levonorgestrel] results in increased expression of GLYR1 mRNA (PMID 19074003)
- [the compound co-treated with Levonorgestrel] results in increased expression of GPR135 mRNA (PMID 19074003)
- [the compound co-treated with Levonorgestrel] results in decreased expression of GREB1 mRNA (PMID 19074003)
- [the compound co-treated with Levonorgestrel] results in increased expression of HLA-DQB1 mRNA (PMID 19074003)
- [the compound co-treated with Levonorgestrel] results in increased expression of HMMR mRNA (PMID 19074003)
- [the compound co-treated with Levonorgestrel] results in increased expression of HOXC6 mRNA (PMID 19074003)
- [the compound co-treated with Levonorgestrel] results in increased expression of HTR7 mRNA (PMID 19074003)
- [the compound co-treated with Levonorgestrel] results in decreased expression of ICE2 mRNA (PMID 19074003)
- [the compound co-treated with Levonorgestrel] results in increased expression of IGFBP3 mRNA (PMID 19074003)
- [the compound co-treated with Levonorgestrel] results in decreased expression of IGSF1 mRNA (PMID 19074003)
- [the compound co-treated with Levonorgestrel] results in decreased expression of INHA mRNA (PMID 19074003)
- [the compound co-treated with Levonorgestrel] results in decreased expression of INSL3 mRNA (PMID 19074003)
- [the compound co-treated with Levonorgestrel] results in increased expression of INSL6 mRNA (PMID 19074003)
- [the compound co-treated with Levonorgestrel] results in decreased expression of KBTBD7 mRNA (PMID 19074003)
- [the compound co-treated with Levonorgestrel] results in increased expression of KCNH7 mRNA (PMID 19074003)
- [the compound co-treated with Levonorgestrel] results in decreased expression of KDSR mRNA (PMID 19074003)
- [the compound co-treated with Levonorgestrel] results in decreased expression of KLHL28 mRNA (PMID 19074003)
- [the compound co-treated with Levonorgestrel] results in decreased expression of KLHL4 mRNA (PMID 19074003)
- [the compound co-treated with Levonorgestrel] results in increased expression of LILRB1 mRNA (PMID 19074003)
- [the compound co-treated with Levonorgestrel] results in decreased expression of LIMD1 mRNA (PMID 19074003)
- [the compound co-treated with Levonorgestrel] results in increased expression of LMNTD1 mRNA (PMID 19074003)
- [the compound co-treated with Levonorgestrel] results in decreased expression of LRIG2 mRNA (PMID 19074003)
- [the compound co-treated with Levonorgestrel] results in decreased expression of MALAT1 mRNA (PMID 19074003)
- [the compound co-treated with Levonorgestrel] results in decreased expression of MAN2A1 mRNA (PMID 19074003)
- [the compound co-treated with Levonorgestrel] results in decreased expression of MBNL1 mRNA (PMID 19074003)
- [the compound co-treated with Levonorgestrel] results in increased expression of MEP1B mRNA (PMID 19074003)
- [the compound co-treated with Levonorgestrel] results in decreased expression of MIDN mRNA (PMID 19074003)
- [the compound co-treated with Levonorgestrel] results in decreased expression of MRO mRNA (PMID 19074003)
- [the compound co-treated with Levonorgestrel] results in decreased expression of MRPS6 mRNA (PMID 19074003)
- [the compound co-treated with Levonorgestrel] results in increased expression of MTSS1 mRNA (PMID 19074003)
- [the compound co-treated with Levonorgestrel] results in decreased expression of MYSM1 mRNA (PMID 19074003)
- [the compound co-treated with Levonorgestrel] results in decreased expression of NACC2 mRNA (PMID 19074003)
- [the compound co-treated with Levonorgestrel] results in decreased expression of NBR2 mRNA (PMID 19074003)
- [the compound co-treated with Levonorgestrel] results in decreased expression of NDFIP1 mRNA (PMID 19074003)
- [the compound co-treated with Levonorgestrel] results in decreased expression of NEXN mRNA (PMID 19074003)
- [the compound co-treated with Levonorgestrel] results in decreased expression of NID1 mRNA (PMID 19074003)
- [the compound co-treated with Levonorgestrel] results in decreased expression of NSG1 mRNA (PMID 19074003)
- [the compound co-treated with Levonorgestrel] results in decreased expression of OLFML3 mRNA (PMID 19074003)
- [the compound co-treated with Levonorgestrel] results in increased expression of OPN5 mRNA (PMID 19074003)
- [the compound co-treated with Levonorgestrel] results in increased expression of OR10J1 mRNA (PMID 19074003)
- [the compound co-treated with Levonorgestrel] results in increased expression of OSBPL10 mRNA (PMID 19074003)
- [the compound co-treated with Levonorgestrel] results in decreased expression of PAK3 mRNA (PMID 19074003)
- [the compound co-treated with Levonorgestrel] results in decreased expression of PAPPA mRNA (PMID 19074003)
- [the compound co-treated with Levonorgestrel] results in decreased expression of PARD6B mRNA (PMID 19074003)
- [the compound co-treated with Levonorgestrel] results in decreased expression of PCDH7 mRNA (PMID 19074003)
- [the compound co-treated with Levonorgestrel] results in increased expression of PDE1C mRNA (PMID 19074003)
- [the compound co-treated with Levonorgestrel] results in decreased expression of PKP4 mRNA (PMID 19074003)
- [the compound co-treated with Levonorgestrel] results in decreased expression of PLAGL1 mRNA (PMID 19074003)
- [the compound co-treated with Levonorgestrel] results in decreased expression of POGLUT1 mRNA (PMID 19074003)
- [the compound co-treated with Levonorgestrel] results in increased expression of PPP2R2C mRNA (PMID 19074003)
- [the compound co-treated with Levonorgestrel] results in increased expression of PRKAB1 mRNA (PMID 19074003)
- [the compound co-treated with Levonorgestrel] results in increased expression of PSG3 mRNA (PMID 19074003)
- [the compound co-treated with Levonorgestrel] results in decreased expression of PTBP2 mRNA (PMID 19074003)
- [the compound co-treated with Levonorgestrel] results in decreased expression of PTGER2 mRNA (PMID 19074003)
- [the compound co-treated with Levonorgestrel] results in decreased expression of PTGES mRNA (PMID 19074003)
- [the compound co-treated with Levonorgestrel] results in decreased expression of RAB11FIP3 mRNA (PMID 19074003)
- [the compound co-treated with Levonorgestrel] results in increased expression of RAB1A mRNA (PMID 19074003)
- [the compound co-treated with Levonorgestrel] results in decreased expression of RAPGEF6 mRNA (PMID 19074003)
- [the compound co-treated with Levonorgestrel] results in decreased expression of RECQL mRNA (PMID 19074003)
- [the compound co-treated with Levonorgestrel] results in increased expression of RFTN2 mRNA (PMID 19074003)
- [the compound co-treated with Levonorgestrel] results in increased expression of RLN1 mRNA (PMID 19074003)
- [the compound co-treated with Levonorgestrel] results in increased expression of RNF216 mRNA (PMID 19074003)
- [the compound co-treated with Levonorgestrel] results in increased expression of RNFT1 mRNA (PMID 19074003)
- [the compound co-treated with Levonorgestrel] results in increased expression of SARAF mRNA (PMID 19074003)
- [the compound co-treated with Levonorgestrel] results in decreased expression of SCAF4 mRNA (PMID 19074003)
- [the compound co-treated with Levonorgestrel] results in increased expression of SENP1 mRNA (PMID 19074003)
- [the compound co-treated with Levonorgestrel] results in increased expression of SERPINB3 mRNA (PMID 19074003)
- [the compound co-treated with Levonorgestrel] results in increased expression of SFRP5 mRNA (PMID 19074003)
- [the compound co-treated with Levonorgestrel] results in decreased expression of SKIC3 mRNA (PMID 19074003)
- [the compound co-treated with Levonorgestrel] results in decreased expression of SLC16A9 mRNA (PMID 19074003)
- [the compound co-treated with Levonorgestrel] results in increased expression of SLC25A2 mRNA (PMID 19074003)
- [the compound co-treated with Levonorgestrel] results in increased expression of SLC2A5 mRNA (PMID 19074003)
- [the compound co-treated with Levonorgestrel] results in decreased expression of SMYD2 mRNA (PMID 19074003)
- [the compound co-treated with Levonorgestrel] results in decreased expression of SNRPN mRNA (PMID 19074003)
- [the compound co-treated with Levonorgestrel] results in increased expression of SOBP mRNA (PMID 19074003)
- [the compound co-treated with Levonorgestrel] results in decreased expression of SPIN4 mRNA (PMID 19074003)
- [the compound co-treated with Levonorgestrel] results in decreased expression of SPTBN1 mRNA (PMID 19074003)
- [the compound co-treated with Levonorgestrel] results in decreased expression of SRGN mRNA (PMID 19074003)
- [the compound co-treated with Levonorgestrel] results in increased expression of STAG3L4 mRNA (PMID 19074003)
- [the compound co-treated with Levonorgestrel] results in increased expression of STXBP5L mRNA (PMID 19074003)
- [the compound co-treated with Levonorgestrel] results in decreased expression of SYT11 mRNA (PMID 19074003)
- [the compound co-treated with Levonorgestrel] results in increased expression of TMEM217 mRNA (PMID 19074003)
- [the compound co-treated with Levonorgestrel] results in increased expression of TMEM225 mRNA (PMID 19074003)
- [the compound co-treated with Levonorgestrel] results in decreased expression of TMEM35A mRNA (PMID 19074003)
- [the compound co-treated with Levonorgestrel] results in decreased expression of TMOD2 mRNA (PMID 19074003)
- [the compound co-treated with Levonorgestrel] results in decreased expression of TNRC6B mRNA (PMID 19074003)
- [the compound co-treated with Levonorgestrel] results in decreased expression of TRA2A mRNA (PMID 19074003)
- [the compound co-treated with Levonorgestrel] results in decreased expression of TRMT13 mRNA (PMID 19074003)
- [the compound co-treated with Levonorgestrel] results in increased expression of TTTY2 mRNA (PMID 19074003)
- [the compound co-treated with Levonorgestrel] results in decreased expression of UBAP1 mRNA (PMID 19074003)
- [the compound co-treated with Levonorgestrel] results in decreased expression of UBE2D3 mRNA (PMID 19074003)
- [the compound co-treated with Levonorgestrel] results in decreased expression of XYLT1 mRNA (PMID 19074003)
- [the compound co-treated with Levonorgestrel] results in decreased expression of YEATS2 mRNA (PMID 19074003)
- [the compound co-treated with Levonorgestrel] results in decreased expression of ZCCHC7 mRNA (PMID 19074003)
- [the compound co-treated with Levonorgestrel] results in decreased expression of ZEB2 mRNA (PMID 19074003)
- [the compound co-treated with Levonorgestrel] results in decreased expression of ZFAND6 mRNA (PMID 19074003)
- [the compound co-treated with Levonorgestrel] results in decreased expression of ZFR mRNA (PMID 19074003)
- [the compound co-treated with Levonorgestrel] results in increased expression of ZKSCAN7 mRNA (PMID 19074003)
- [the compound co-treated with Levonorgestrel] results in decreased expression of ZNF518A mRNA (PMID 19074003)
- [the compound co-treated with Levonorgestrel] results in decreased expression of ZNF638 mRNA (PMID 19074003)
- [the compound co-treated with Levonorgestrel] results in decreased expression of ZNG1B mRNA (PMID 19074003)

Effects on cell and tissue processes:
- [the compound co-treated with etonogestrel] results in decreased spermatogenesis, in Testis (PMID 20839093)
- [the compound co-treated with Levonorgestrel] results in decreased spermatogenesis, in Testis (PMID 10931079, 17504903)
- the compound results in decreased spermatogenesis, in Testis (PMID 10931079, 17504903)

Compound: testosterone undecanoate (MeSH C010792)
